IL-33/ST2 pathway drives regulatory T cell dependent suppression of liver damage upon cytomegalovirus infection
IL-33/ST2 pathway drives regulatory T cell dependent suppression of liver damage upon cytomegalovirus infection. Branka Popovic, et al. PLoS Pathog. 2017 Apr;13(4):e1006345. PMC5423658, F5

BALB/c mice were injected i.v. with 5x105 PFU of WT MCMV (MW97.01) and liver tissue was harvested on day 5 p.i. (A) Consecutive serial 1-μm sections of liver tissue focusing on an infected hepatocyte (Hc) that is delimited from uninfected tissue by a sheath made up by a mononuclear cell infiltrate. The expression of the indicated marker molecules was tested in a two-color IHC (2C-IHC) staining. (a-d) Identification of the infected Hc by red staining of the intranuclear viral IE1 protein. (a) Focus-forming mononuclear cells are not CD31+ black-stained endothelial cells (EC). (b) Focus-forming mononuclear cells are not CD3ε+ black-stained cells, thus excluding α/ß and γ/δ T cells as well as NKT cells. (c) Identification of focus-forming mononuclear cells as black-stained F4/80+ macrophages (Mø). (d) IL33-expressing cells stained in turquoise-green color colocalize with focus-forming F4/80 macrophages in the neighboring section of image c. Counterstaining with hematoxylin. Arrows point to the indicated cell types exemplarily. The bar markers represent 50 μm throughout. (B) 2C-IHC verifying colocalization of F4/80 and IL33 on the cellular level. (a) Higher resolution image of an advanced, aged focus consisting of a cluster of dual-stained F4/80+ (red) IL33+ (turquoise-green) macrophages (Mø) surrounding an infected hepatocyte (Hc) that is identified by an intranuclear inclusion body. Note that dually-expressing macrophages localize also to liver tissue outside of a focus. (b) A young focus in which dual-stained F4/80+ (red) IL33+ (turquoise-green) macrophages cling to an infected hepatocyte (Hc) that shows the pathocytomorphology of an owl’s eye cell with an intranuclear inclusion body that indicates the late phase (L phase) in the viral gene expression program. Counterstaining with hematoxylin. Arrows point to sites of interest. The bar markers represent 50 μm.

Text mining of the figure suggests these Homo sapiens genes: PECAM1, IL33, CD3E
